GOT1L1: innate immunity interactions
Curated in InnateDB. Organism: Homo sapiens.

GRK5 physically associates with GOT1L1 (physical association). pull down, epithelial cell, breast adenocarcinoma cell line, PMID 22952844